Ortholog: CCN family member 6
KEGG ortholog K23090
Symbol: CCN6, WISP3

[Diseases]
* Progressive pseudorheumatoid dysplasia (H00758)

[Functional classification]
* KEGG Orthology (KO) > Brite Hierarchies > Protein families: genetic information processing > Membrane trafficking
* Membrane trafficking > Endocytosis > Others > Insulin-like growth factor-binding proteins

[Genes in model organisms]
* Homo sapiens (human): CCN6
* Mus musculus (house mouse): Ccn6
* Rattus norvegicus (rat): Ccn6
* Danio rerio (zebrafish): ccn6

[Cross-references]
* GO: 0005520 0005178 0008201

[References]
* Pennica D et al. WISP genes are members of the connective tissue growth factor family that are up-regulated in wnt-1-transformed cells and aberrantly expressed in human colon tumors. Proc Natl Acad Sci U S A 95:14717-22 (1998) PMID:9843955
